Hexachlorobenzene
organism not stated, Comparative Toxicogenomics Database, MeSH D006581

Hexachlorobenzene binds to protein:
- AHR (PMID 32526215)
